# CRHR1
Organism: Homo sapiens
Protein name: Corticotropin-releasing hormone receptor 1

Ligands in cell-cell communication lists:
- CRH (Corticotropin-releasing hormone): listed by Baccin 2019 (via LIANA), CellCall (via LIANA), CellChatDB (via LIANA), CellChatDB v2, CellPhoneDB v5, CellTalkDB, Cellinker (via LIANA), ConnectomeDB2025, EMBRACE (via LIANA), Guide to Pharmacology (via LIANA), HPMR (via LIANA), LIANA consensus, LRdb, NeuronChatDB, NicheNet v1, NicheNet v2, OmniPath ligrecextra, Pavlicev 2017, Qiao 2014, Ramilowski 2015, connectomeDB2020, iTALK; CRH signalling; secreted signaling; KEGG: hsa04080; Signaling by Corticotropin-releasing factor; ligand-receptor; Neuropeptide; secreted ligand; literature supported; stimulation; PMID 11123370, 8536644, 7692441, 9326293, 9851694, 8612563, 7477349, 9178757, 15450949, 18801728, 32004469, 19124613, 20966082, 11416224, 10598591, 9423932
- UCN (Urocortin): listed by Baccin 2019 (via LIANA), CellChatDB (via LIANA), CellChatDB v2, CellPhoneDB v5, CellTalkDB, Cellinker (via LIANA), ConnectomeDB2025, Guide to Pharmacology (via LIANA), LIANA consensus, LRdb, NicheNet v1, NicheNet v2, OmniPath ligrecextra, Pavlicev 2017, Qiao 2014, Ramilowski 2015, connectomeDB2020, iTALK; UCN signalling; secreted signaling; KEGG: hsa04080; Signaling by Urocortin/Urotensin; ligand-receptor; secreted ligand; literature supported; stimulation; PMID 11416224, 15450949, 11123370, 8612563, 9423932, 32004470
- UCN2 (Urocortin-2): listed by Baccin 2019 (via LIANA), CellChatDB (via LIANA), CellChatDB v2, CellPhoneDB v5, CellTalkDB, Cellinker (via LIANA), ConnectomeDB2025, EMBRACE (via LIANA), Guide to Pharmacology (via LIANA), LIANA consensus, LRdb, NicheNet v1, NicheNet v2, OmniPath ligrecextra, Ramilowski 2015, connectomeDB2020, iTALK; UCN signalling; secreted signaling; KEGG: hsa04080; Signaling by Urocortin/Urotensin; ligand-receptor; secreted ligand; literature supported; stimulation; PMID 15450949, 11416224
- UCN3 (Urocortin-3): listed by Baccin 2019 (via LIANA), CellChatDB (via LIANA), CellChatDB v2, CellTalkDB, Cellinker (via LIANA), ConnectomeDB2025, LIANA consensus, LRdb, NicheNet v1, NicheNet v2, OmniPath ligrecextra, Qiao 2014, Ramilowski 2015, connectomeDB2020, iTALK; UCN signalling; secreted signaling; KEGG: hsa04080; secreted ligand; literature supported; predicted; stimulation; PMID 11416224
- GNAS (Protein ALEX): listed by Baccin 2019 (via LIANA), CellTalkDB, EMBRACE (via LIANA), LIANA consensus, LRdb, NicheNet v2, OmniPath ligrecextra, Ramilowski 2015, connectomeDB2020, iTALK; secreted ligand; literature supported; PMID 10598591, 32004469
- CALM1 (Calmodulin-1): listed by CellTalkDB, LIANA consensus, LRdb, NicheNet v1, OmniPath ligrecextra, iTALK; predicted; PMID 32196115, 15670850
- ADCYAP1 (Pituitary adenylate cyclase-activating polypeptide): listed by NicheNet v1; predicted
- ADM (Pro-adrenomedullin): listed by NicheNet v1; predicted
- ADM2 (Protein ADM2): listed by NicheNet v1; predicted
- AVP (Vasopressin-neurophysin 2-copeptin): listed by NicheNet v1; predicted
- CALCA (Calcitonin gene-related peptide 1): listed by NicheNet v1; predicted
- CALCB (Calcitonin gene-related peptide 2): listed by NicheNet v1; predicted
- CGA (Glycoprotein hormones alpha chain): listed by NicheNet v1; predicted
- FSHB (Follitropin subunit beta): listed by NicheNet v1; predicted
- GCG (Pro-glucagon): listed by NicheNet v1; predicted
- GHRH (Somatoliberin): listed by NicheNet v1; predicted
- GIP (Gastric inhibitory polypeptide): listed by NicheNet v1; predicted
- IAPP (Islet amyloid polypeptide): listed by NicheNet v1; predicted
- INSL3 (Insulin-like 3): listed by NicheNet v1; predicted
- LHB (Lutropin subunit beta): listed by NicheNet v1; predicted
- NPS (Neuropeptide S): listed by NicheNet v1; predicted
- POMC (Pro-opiomelanocortin): listed by NicheNet v1; predicted
- PTH (Parathyroid hormone): listed by NicheNet v1; predicted
- PTH2 (Tuberoinfundibular peptide of 39 residues): listed by NicheNet v1; predicted
- PTHLH (Parathyroid hormone-related protein): listed by NicheNet v1; predicted
- RLN1 (Prorelaxin H1): listed by NicheNet v1; predicted
- RLN2 (Prorelaxin H2): listed by NicheNet v1; predicted
- RLN3 (Relaxin-3): listed by NicheNet v1; predicted
- SCT (Secretin): listed by NicheNet v1; predicted
- TSHB (Thyrotropin subunit beta): listed by NicheNet v1; predicted
- VIP (VIP peptides): listed by NicheNet v1; predicted